# HypR - Alteromonadales

Organism: Alteromonadales
Source: RegPrecise 3
Regulator type: Transcription factor
Regulation mode: activator (repressor)
Genomes: Pseudoalteromonas tunicata D2 (9 genes); Alteromonadales bacterium TW-7 (8 genes); Colwellia psychrerythraea 34H (6 genes)
Most common sites: ATTGTATACAAT, ATTGTATGCAAT, ATTGCATACAAT, ATTGTATACATT, AATGTAAACAAT, ATGTTATACAGT

Regulated gene orthologs, most conserved first:
- hypD (1-pyrroline-4-hydroxy-2-carboxylate deaminase (EC 3.5.4.22) # predicted): 3 of 3 genomes (PTD2_14397, ATW7_13098, CPS_1449)
- hypE (Proline racemase /4-hydroxyproline epimerase (EC 5.1.1.8)): 3 of 3 genomes (PTD2_14402, ATW7_13113, CPS_1450)
- hypR (Predicted regulator for proline and hydrohyproline utilization, GntR family): 3 of 3 genomes (PTD2_14412, ATW7_13103, CPS_4142)
- omp, COG1629 (CirA) (TonB-dependent receptor, collagen-binding surface protein): 3 of 3 genomes (PTD2_02396, ATW7_13093, CPS_4791)
- prdP (Proline dipeptidase): 3 of 3 genomes (PTD2_03171, ATW7_13128, CPS_1459)
- hypH (Ketoglutarate semialdehyde dehydrogenase (EC 1.2.1.26) # hydroxy-L-proline-inducible): 2 of 3 genomes (PTD2_14407, ATW7_13108)
- colA2 (Microbial collagenase, secreted (EC 3.4.24.3)): 2 of 3 genomes (PTD2_04421, CPS_2237)
- hypO (D-amino acid dehydrogenase (EC 1.4.99.1) family protein in hydroxy-L-proline catabolic cluster): 2 of 3 genomes (PTD2_14392, ATW7_13123)
- ypdF (Aminopeptidase YpdF (MP-, MA-, MS-, AP-, NP- specific)): 1 of 3 genomes (PTD2_06274)
- ATW7_13133 (hypothetical protein): 1 of 3 genomes (ATW7_13133)

Biological process: Proline and 4-hydrohyproline utilization
Effector: Proline; 4-hydroxyproline
Regulator family: GntR/Others
